MIBiG BGC0000192: aclacinomycin

Organism: Streptomyces galilaeus (NCBI taxon 33899)
Biosynthetic class: PKS
Locus: AF257324.2
Annotation: completeness unknown, quality questionable.

Compounds
- aclacinomycin: C42H53NO15, 811.3415 Da; SMILES CC[C@]1(C[C@@H](C2=C([C@H]1C(=O)OC)C=C3C(=C2O)C(=O)C4=C(C3=O)C=CC=C4O)OC5CC(C(C(O5)C)OC6CC(C(C(O6)C)OC7CCC(=O)C(O7)C)O)N(C)C)O; database ids pubchem:308141

Genes, in cluster order
- aknM (AAF70100.1; 206 aa, - strand): AknM. predicted role: biosynthetic, additional
- aknL (AAF70101.1; 201 aa, - strand): AknL. predicted role: biosynthetic, additional; domains dTDP_sugar_isom
- aknK (AAF70102.1; 440 aa, - strand): AknK. predicted role: biosynthetic, additional; domains MGT
- aknE1 (AAF70103.1; 450 aa, - strand): AknE1. predicted role: biosynthetic, additional; domain order Polyketide_cyc2 - Polyketide_cyc2
- aknA (AAF70104.1; 261 aa, - strand): AknA. predicted role: biosynthetic, additional; domain order PKS_KR
- aknX (AAF70105.1; 122 aa, + strand): AknX
- aknB (AAF70106.1; 423 aa, + strand): AknB. predicted role: biosynthetic; domain order PKS_KS(Iterative-KS)
- aknC (AAF70107.1; 407 aa, + strand): AknC. predicted role: biosynthetic; domain order PKS_KS(Iterative-KS)
- aknD (AAF70108.1; 91 aa, + strand): AknD. predicted role: biosynthetic, additional; domain order ACP
- aknE2 (AAF70109.1; 368 aa, + strand): AknE2. predicted role: biosynthetic; domains ksIII
- aknF (AAF70110.1; 347 aa, + strand): AknF. predicted role: biosynthetic, additional; domain order PKS_AT
- aknG (AAF70111.1; 286 aa, - strand): AknG. predicted role: biosynthetic, additional; domains PCMT
- aknH (AAF70112.1; 144 aa, + strand): AknH. predicted role: biosynthetic, additional; domains PF07366
- aknI (AAF70113.1; 280 aa, + strand): AknI. predicted role: regulatory
- aknOx (ABI15166.1; 545 aa, + strand): aclacinomycin oxidoreductase. predicted role: biosynthetic, additional

References: PMID 12137949